# Bilirubin + Oxidised coenzyme F420-(gamma-Glu)n <=> Biliverdin + Reduced coenzyme F420-(gamma-Glu)n
KEGG reaction R12481

## Equation
Bilirubin + Oxidised coenzyme F420-(gamma-Glu)n <=> Biliverdin + Reduced coenzyme F420-(gamma-Glu)n

## Compounds
  Bilirubin (C00486, C33H36N4O6)
  Biliverdin (C00500, C33H34N4O6)
  Oxidised coenzyme F420-(gamma-Glu)n (C22198)
  Reduced coenzyme F420-(gamma-Glu)n (C22199, C19H24N3O12P(C5H7NO3)n)

## Substrate-product pairs
  Bilirubin / Biliverdin (RC01983)

## Pathways
  Porphyrin metabolism (map00860)
  Metabolic pathways (map01100)
  Biosynthesis of secondary metabolites (map01110)

## Enzymes
  (EC 1.3.98.-)

## Orthologs
  F420H(2)-dependent biliverdin reductase (K23825)

## Comment
  F420H(2)-dependent biliverdin reductase
